HIF3A (hypoxia inducible factor 3 subunit alpha)
Homo sapiens, CollecTRI

Content: signed transcription factor to target gene interactions collected from curated and text-mined resources

Repressed targets (6):
- EDN1 (endothelin 1): ExTRI, NTNU curated; PMID 18070924
- EPAS1 (endothelial PAS domain protein 1): GEREDB, SIGNOR, TRRUST; PMID 19755485, 21479871
- GHRHR (growth hormone releasing hormone receptor): ExTRI (sign from the factor's usual mode); PMID 12824304
- HIF1A (hypoxia inducible factor 1 subunit alpha): GEREDB, SIGNOR, TRRUST; PMID 16182248, 19755485, 21479871
- LOX (lysyl oxidase): ExTRI, GEREDB; PMID 19694616
- VEGFA (vascular endothelial growth factor A): GEREDB; PMID 16182248
